Organism: Pyrococcus furiosus (strain ATCC 43587 / DSM 3638 / JCM 8422 / Vc1)

Sub-pathway: sn-glycerol 3-phosphate from glycerol
Step 1 of 1: Glycerol kinase, gene glpK (PF2004), UniProt Q8TZI8, EC 2.7.1.30
  glycerol + ATP = sn-glycerol 3-phosphate + ADP + H(+) [RHEA:21644]
  Function: Key enzyme in the regulation of glycerol uptake and metabolism. Catalyzes the phosphorylation of glycerol to yield sn-glycerol 3-phosphate.
  Evidence for the pathway: by sequence model

Pathway: glycerol degradation via glycerol kinase pathway (polyol metabolism) in Pyrococcus furiosus (strain ATCC 43587 / DSM 3638 / JCM 8422 / Vc1).
